Unusual Secondary Metabolites from the Mangrove Ecosystems: Structures, Bioactivities, Chemical, and Bio-Syntheses
Unusual Secondary Metabolites from the Mangrove Ecosystems: Structures, Bioactivities, Chemical, and Bio-Syntheses. Meng-Jun Wu, et al. Mar Drugs. 2022 Aug;20(8):535. PMC9410182, SF5

Proposed biosynthetic pathway for compounds 39–43 [].
